Organism: Mus musculus

Ligands in cell-cell communication lists:
- Col1a1 (Collagen alpha-1(I) chain): listed by CellChatDB v2, LIANA mouse consensus; COLLAGEN signalling; ecm-receptor; KEGG: mmu04512
- Col1a2 (Collagen alpha-2(I) chain): listed by CellChatDB v2, LIANA mouse consensus; COLLAGEN signalling; ecm-receptor; KEGG: mmu04512
- Col2a1 (Collagen alpha-1(II) chain): listed by CellChatDB v2, LIANA mouse consensus; COLLAGEN signalling; ecm-receptor; KEGG: mmu04512
- Col4a1 (Collagen alpha-1(IV) chain): listed by CellChatDB v2, LIANA mouse consensus; COLLAGEN signalling; ecm-receptor; KEGG: mmu04512
- Col4a2 (Collagen alpha-2(IV) chain): listed by CellChatDB v2, LIANA mouse consensus; COLLAGEN signalling; ecm-receptor; KEGG: mmu04512
- Col4a3 (Collagen alpha-3(IV) chain): listed by CellChatDB v2, LIANA mouse consensus; COLLAGEN signalling; ecm-receptor; KEGG: mmu04512
- Col4a4 (Collagen alpha-4(IV) chain): listed by CellChatDB v2, LIANA mouse consensus; COLLAGEN signalling; ecm-receptor; KEGG: mmu04512
- Col4a5 (Collagen alpha-5(IV) chain): listed by CellChatDB v2, LIANA mouse consensus; COLLAGEN signalling; ecm-receptor; KEGG: mmu04512
- Col4a6: listed by CellChatDB v2, LIANA mouse consensus; COLLAGEN signalling; ecm-receptor; KEGG: mmu04512
- Col6a1 (Collagen alpha-1(VI) chain): listed by CellChatDB v2, LIANA mouse consensus; COLLAGEN signalling; ecm-receptor; KEGG: mmu04512
- Col6a2 (Collagen alpha-2(VI) chain): listed by CellChatDB v2, LIANA mouse consensus; COLLAGEN signalling; ecm-receptor; KEGG: mmu04512
- Col6a3: listed by CellChatDB v2, LIANA mouse consensus; COLLAGEN signalling; ecm-receptor; KEGG: mmu04512
- Col6a5 (Collagen alpha-5(VI) chain): listed by CellChatDB v2, LIANA mouse consensus; COLLAGEN signalling; ecm-receptor; KEGG: mmu04512
- Col6a6 (Collagen alpha-6(VI) chain): listed by CellChatDB v2, LIANA mouse consensus; COLLAGEN signalling; ecm-receptor; KEGG: mmu04512
- Col9a1 (Collagen alpha-1(IX) chain): listed by CellChatDB v2, LIANA mouse consensus; COLLAGEN signalling; ecm-receptor; KEGG: mmu04512
- Col9a2 (Collagen alpha-2(IX) chain): listed by CellChatDB v2, LIANA mouse consensus; COLLAGEN signalling; ecm-receptor; KEGG: mmu04512
- Col9a3: listed by CellChatDB v2, LIANA mouse consensus; COLLAGEN signalling; ecm-receptor; KEGG: mmu04512
- Comp (Cartilage oligomeric matrix protein): listed by CellChatDB v2, LIANA mouse consensus; THBS signalling; ecm-receptor; KEGG: mmu04512
- Cspg4 (Chondroitin sulfate proteoglycan 4): listed by CellChatDB v2, LIANA mouse consensus; CSPG4 signalling; cell-cell contact; PMID 30213051
- Fn1 (Fibronectin): listed by CellChatDB v2, LIANA mouse consensus; FN1 signalling; ecm-receptor; KEGG: mmu04512
- Jam2 (Junctional adhesion molecule B): listed by CellChatDB v2, LIANA mouse consensus; JAM signalling; cell-cell contact; PMID 12070135
- Lama1 (Laminin subunit alpha-1): listed by CellChatDB v2, LIANA mouse consensus; LAMININ signalling; ecm-receptor; KEGG: mmu04512
- Lama2 (Laminin subunit alpha-2): listed by CellChatDB v2, LIANA mouse consensus; LAMININ signalling; ecm-receptor; KEGG: mmu04512
- Lama3 (Laminin subunit alpha-3): listed by CellChatDB v2, LIANA mouse consensus; LAMININ signalling; ecm-receptor; KEGG: mmu04512
- Lama4 (Laminin subunit alpha-4): listed by CellChatDB v2, LIANA mouse consensus; LAMININ signalling; ecm-receptor; KEGG: mmu04512
- Lama5 (Laminin subunit alpha-5): listed by CellChatDB v2, LIANA mouse consensus; LAMININ signalling; ecm-receptor; KEGG: mmu04512
- Lamb1 (Laminin subunit beta-1): listed by CellChatDB v2, LIANA mouse consensus; LAMININ signalling; ecm-receptor; KEGG: mmu04512
- Lamb2 (Laminin subunit beta-2): listed by CellChatDB v2, LIANA mouse consensus; LAMININ signalling; ecm-receptor; KEGG: mmu04512
- Lamb3 (Laminin subunit beta-3): listed by CellChatDB v2, LIANA mouse consensus; LAMININ signalling; ecm-receptor; KEGG: mmu04512
- Lamc1 (Laminin subunit gamma-1): listed by CellChatDB v2, LIANA mouse consensus; LAMININ signalling; ecm-receptor; KEGG: mmu04512
- Lamc2 (Laminin subunit gamma-2): listed by CellChatDB v2, LIANA mouse consensus; LAMININ signalling; ecm-receptor; KEGG: mmu04512
- Lamc3 (Laminin subunit gamma-3): listed by CellChatDB v2, LIANA mouse consensus; LAMININ signalling; ecm-receptor; KEGG: mmu04512
- Reln (Reelin): listed by CellChatDB v2, LIANA mouse consensus; RELN signalling; ecm-receptor; KEGG: mmu04512
- Thbs1 (Thrombospondin-1): listed by CellChatDB v2, LIANA mouse consensus; THBS signalling; ecm-receptor; KEGG: mmu04512
- Thbs2 (Thrombospondin-2): listed by CellChatDB v2, LIANA mouse consensus; THBS signalling; ecm-receptor; KEGG: mmu04512
- Thbs3 (Thrombospondin-3): listed by CellChatDB v2, LIANA mouse consensus; THBS signalling; ecm-receptor; KEGG: mmu04512
- Thbs4 (Thrombospondin-4): listed by CellChatDB v2, LIANA mouse consensus; THBS signalling; ecm-receptor; KEGG: mmu04512
- Col6a4 (Collagen alpha-4(VI) chain): listed by CellChatDB v2; COLLAGEN signalling; ecm-receptor; KEGG: mmu04512
- Lam|Lama5|Lamc2: listed by Baccin 2020; ecm ligand; curators' verdict: correct; PMID 16988024
- Thbs|Thbs1|Thbs2: listed by Baccin 2020; ecm ligand; curators' verdict: correct; PMID 16988024

Receptor: Itga3+Itgb1